EC 5.4.2.8: phosphomannomutase (BRENDA) (part 3 of 3)
Reaction: alpha-D-glucose 1-phosphate = D-glucose 6-phosphate

Protein in Dendrobium officinale: PMM (A0A0U1WZ18) [He 2017]
Substrates and products in Dendrobium officinale: alpha-D-glucose 1-phosphate -> D-glucose 6-phosphate [He 2017]; alpha-D-mannose 1-phosphate -> D-mannose 6-phosphate [He 2017]
Expression in Dendrobium officinale: up-regulated (enzyme expression is up-regulated after treatment with abscisic acid (1.3fold at 0.1 mM), salicylic acid (1.5fold at 0.5 mM), cold (1.7fold at 4°C), polyethylene glycol (1.8fold at 15% (w/v)), and NaCl (1.8fold at 150 mM)) [He 2017]
Localisation in Dendrobium officinale: cytoplasm [He 2017]
Source tissue in Dendrobium officinale: flower [He 2017]; leaf [He 2017]; root [He 2017]; stem (highest expression) [He 2017]
Subunits in Dendrobium officinale: x * 28618, calculated from amino acid sequence [He 2017]
pI in Dendrobium officinale: 5.9 (calculated from amino acid sequence) [He 2017]
Cloning in Dendrobium officinale: expressed in Arabidopsis thaliana [He 2017]
Names used in Dendrobium officinale: PMM [He 2017]

Protein in Rattus norvegicus: studied in [Pirard 1997, Pirard 1999]
Natural substrates and products in Rattus norvegicus: alpha-D-mannose 1-phosphate <=> alpha-D-mannose 6-phosphate (20fold higher activity than with alpha-D-glucose 1-phosphate) [Pirard 1999]
Substrates and products in Rattus norvegicus: D-Mannose 1-phosphate -> D-Mannose 6-phosphate [Pirard 1997]
Activators (+) in Rattus norvegicus: alpha-D-glucose 1,6-diphosphate (or alpha-D-mannose 1,6-diphosphate required) [Pirard 1997]; alpha-D-Mannose 1,6-diphosphate (or alpha-D-glucose 1,6-diphosphate required) [Pirard 1997]
KM in Rattus norvegicus: 0.003 mM for mannose 1-phosphate [Pirard 1997]
Source tissue in Rattus norvegicus: liver [Pirard 1997]
Subunits in Rattus norvegicus: dimer (2 * 30000, SDS-PAGE) [Pirard 1997]
Molecular weight in Rattus norvegicus: 30000 Da (2 * 30000, SDS-PAGE) [Pirard 1997]; 60000 Da (gel filtration) [Pirard 1997]
pH optimum in Rattus norvegicus: 6.5 [Pirard 1997]
Names used in Rattus norvegicus: PMM2 [Pirard 1999]

Protein in Zea mays: studied in [Popova 1998]
Natural substrates and products in Zea mays: alpha-D-mannose 1-phosphate <=> alpha-D-mannose 6-phosphate [Popova 1998]
Metals and ions in Zea mays: Mg2+ (approx. 3fold activation at 1 mM-5 mM) [Popova 1998]
Inhibitors (-) in Zea mays: Mn2+ (complete inhibition above 2 mM) [Popova 1998]
KM in Zea mays: 1.37 mM for alpha-D-mannose 1-phosphate [Popova 1998]
pH optimum in Zea mays: 7.4 [Popova 1998]
Thermal stability in Zea mays: 50 °C (40% loss of activity after 3 min) [Popova 1998]
Stability in Zea mays: higly unstable during storage [Popova 1998]
Storage in Zea mays: 0-4°C, 50% glycerol, 12 h, 70% loss of activity [Popova 1998]; 0-4°C, 50% glycerol, 3-4 d, complete loss of activity [Popova 1998]
Purification in Zea mays: ammonium sulfate, Sephadex G-25, KM-cellulose, partially purified [Popova 1998]
Names used in Zea mays: PMM [Popova 1998]

Protein in Escherichia coli K-12: studied in [Yang 2010b]
Natural substrates and products in Escherichia coli K-12: alpha-D-mannose 1-phosphate <=> D-mannose 6-phosphate [Yang 2010b]
Substrates and products in Escherichia coli K-12: 2-deoxy-D-glucose 6-phosphate -> 2-deoxy-D-glucose 1-phosphate [Yang 2010b]
pH optimum in Escherichia coli K-12: 7.5 (activity assay) [Yang 2010b]; 7.8 (kinetic assay) [Yang 2010b]
Temperature optimum in Escherichia coli K-12: 25 °C (kinetic assay) [Yang 2010b]; 37 °C (activity assay) [Yang 2010b]
Cloning in Escherichia coli K-12: into the vector pET24ma for transformation of Escherichia coli BL21DE3 cells [Yang 2010b]
Purification in Escherichia coli K-12: cell extracts are purified by His-tag agarose beads [Yang 2010b]
Application in Escherichia coli K-12: biotechnology (enzymatic synthesis of TMP and 2-deoxy-6-phosphate glucose can successfully produce large amount of TDP-2-deoxy-glucose in one-pot by employing phosphomannomutase) [Yang 2010b]
Names used in Escherichia coli K-12: phosphomannomutase [Yang 2010b]; PMM [Yang 2010b]

Protein in Saccharomyces cerevisiae: studied in [Glaser 1966]; sec53 cells are deficient in phosphomannomutase [Kepes 1988]
Substrates and products in Saccharomyces cerevisiae: D-Mannose 1-phosphate -> D-Mannose 6-phosphate [Glaser 1966, Kepes 1988]
Activators (+) in Saccharomyces cerevisiae: alpha-D-glucose 1,6-diphosphate (Km: 0.16 mM) [Glaser 1966]; alpha-D-glucose 1,6-diphosphate (or alpha-D-mannose 1,6-diphosphate required) [Glaser 1966]; alpha-D-Mannose 1,6-diphosphate (or alpha-D-glucose 1,6-diphosphate required) [Glaser 1966]; alpha-D-Mannose 1,6-diphosphate (Km: 0.12 mM) [Glaser 1966]
Specific activity in Saccharomyces cerevisiae: 0.9 µmol/min/mg [Glaser 1966]
Subunits in Saccharomyces cerevisiae: dimer (2 * 29000) [Kepes 1988]
Molecular weight in Saccharomyces cerevisiae: 29000 Da (2 * 29000) [Kepes 1988]; 55000 Da (gel filtration) [Kepes 1988]

Protein in Streptomyces coelicolor: manB (Q9KZL6) [Yang 2010a]
Natural substrates and products in Streptomyces coelicolor: alpha-D-mannose 1-phosphate <=> D-mannose 6-phosphate [Yang 2010a]
Inhibitors (-) in Streptomyces coelicolor: a deletion mutant is constructed [Yang 2010a]
Function in Streptomyces coelicolor: physiological function (phosphomannomutase is important in the direct or/and indirect control of antibiotic production) [Yang 2010a]
pH optimum in Streptomyces coelicolor: 7.5 (activity assay) [Yang 2010a]
Temperature optimum in Streptomyces coelicolor: 30 °C (activity assay) [Yang 2010a]
Cloning in Streptomyces coelicolor: the vectors pET24ma, pIBR25 and pKC1139 are used [Yang 2010a]
Names used in Streptomyces coelicolor: ManB [Yang 2010a]; phosphomannomutase [Yang 2010a]; PMM [Yang 2010a]

Protein in Hordeum vulgare: cultivar Betzes [Yu 2010]
Substrates and products in Hordeum vulgare: alpha-D-mannose 1-phosphate -> alpha-D-mannose 6-phosphate [Yu 2010]
Temperature optimum in Hordeum vulgare: 24 °C [Yu 2010]
Temperature range in Hordeum vulgare: 30-37 °C (the isoform PMM-1 activity level decreases sharply (by more than 90%) as the temperature shifts from 30 to 37°C) [Yu 2010]
Cloning in Hordeum vulgare: expressed in Escherichia coli [Yu 2010]
Purification in Hordeum vulgare: nickel affinity chromatography column chromatography [Yu 2010]
Names used in Hordeum vulgare: PMM [Yu 2010]; PMM-1 (isoform) [Yu 2010]

Protein in Malpighia glabra: C0JP35 [Badejo 2009]
Substrates and products in Malpighia glabra: alpha-D-mannose 1-phosphate -> alpha-D-mannose 6-phosphate [Badejo 2009]
Activators (+) in Malpighia glabra: D-Glucose 1,6-bisphosphate (required for activity) [Badejo 2009]
Molecular weight in Malpighia glabra: 27900 Da (calculated from amino acid sequence) [Badejo 2009]
pI in Malpighia glabra: 5.12 (calculated from amino acid sequence) [Badejo 2009]
Cloning in Malpighia glabra: expressed in Nicotiana tabacum [Badejo 2009]
Names used in Malpighia glabra: PMM [Badejo 2009]

Protein in Brachypodium distachyon: cultivar Bd21 [Yu 2010]
Substrates and products in Brachypodium distachyon: alpha-D-mannose 1-phosphate -> alpha-D-mannose 6-phosphate [Yu 2010]
Temperature optimum in Brachypodium distachyon: 30 °C [Yu 2010]
Temperature range in Brachypodium distachyon: 30-37 °C (the enzyme activity level is reduced by nearly 95% as the temperature increases from 30 to 37°C) [Yu 2010]
Cloning in Brachypodium distachyon: expressed in Escherichia coli [Yu 2010]
Purification in Brachypodium distachyon: nickel affinity chromatography column chromatography [Yu 2010]
Names used in Brachypodium distachyon: PMM [Yu 2010]

Protein in Triticum turgidum subsp. durum: PMM-A1 (C8CK11), PMM-B1 (C8CK12), PMM-B2 (C8CK13) (cultivar Langdon; PMM-A1 (C8CK11): isoform PMM-A1; cultivar Langdon; PMM-B1 (C8CK12): isoform PMM-B1; cultivar Langdon; PMM-B2 (C8CK13): isoform PMM-B2; cultivar Langdon) [Yu 2010]
Substrates and products in Triticum turgidum subsp. durum: alpha-D-mannose 1-phosphate -> alpha-D-mannose 6-phosphate [Yu 2010]
Names used in Triticum turgidum subsp. durum: PMM [Yu 2010]; PMM-A1 (isoform) [Yu 2010]; PMM-A2 (isoform) [Yu 2010]; PMM-B1 (isoform) [Yu 2010]; PMM-B2 (isoform) [Yu 2010]

Protein in Giardia intestinalis: studied in [Mitra 2010]
Substrates and products in Giardia intestinalis: alpha-D-mannose 1-phosphate -> alpha-D-mannose 6-phosphate [Mitra 2010]
KM in Giardia intestinalis: 0.0056 mM for alpha-D-mannose 1-phosphate (in 50 mM HEPES, pH 7.1, 5 mM MgCl2, at 30°C) [Mitra 2010]
Specific activity in Giardia intestinalis: 25 µmol/min/mg (using alpha-D-mannose 1-phosphate as substrate, in 50 mM HEPES, pH 7.1, 5 mM MgCl2, at 30°C) [Mitra 2010]
Cloning in Giardia intestinalis: expressed in Saccharomyces cerevisiae strain BY4741 [Mitra 2010]
Purification in Giardia intestinalis: Ni-Sepharose column chromatography [Mitra 2010]
Names used in Giardia intestinalis: PGM2 (Giardia has two proteins with phosphoglucomutase activity, one of which (PGM2) also has phosphomannomutase activity) [Mitra 2010]

Protein in Vibrio anguillarum: studied in [Oh 2016]
Substrates and products in Vibrio anguillarum: alpha-D-glucose 1-phosphate -> D-glucose 6-phosphate [Oh 2016]; alpha-D-mannose 1-phosphate -> D-mannose 6-phosphate (best substrate) [Oh 2016]
Subunits in Vibrio anguillarum: x * 50000, SDS-PAGE [Oh 2016]
Cloning in Vibrio anguillarum: expressed in Escherichia coli BL21(DE3) cells [Oh 2016]
Names used in Vibrio anguillarum: phosphomannomutase/phosphoglucomutase (bifunctional enzyme) [Oh 2016]; PMM/PGM (bifunctional enzyme) [Oh 2016]

Protein in Leishmania mexicana: pmm (Q95ZD7) [Kedzierski 2006]
Variants in Leishmania mexicana: enzyme knock-out mutant is avirulent [Kedzierski 2006]
Subunits in Leishmania mexicana: x * 31100, SDS-PAGE [Kedzierski 2006]
Molecular weight in Leishmania mexicana: 31100 Da (x * 31100, SDS-PAGE) [Kedzierski 2006]
Crystal structure in Leishmania mexicana: free enzyme and in complex with glucose 1,6-bisphosphate at 2.1 and 2.9 A resolution, resp. Comparison with structure of human enzyme [Kedzierski 2006]
Cloning in Leishmania mexicana: expression in Escherichia coli [Kedzierski 2006]

Protein in Nicotiana benthamiana: studied in [Qian 2007]
Substrates and products in Nicotiana benthamiana: D-glucose 1-phosphate -> D-glucose 6-phosphate [Qian 2007]; D-Mannose 1-phosphate <=> D-Mannose 6-phosphate [Qian 2007]; D-mannose 6-phosphate <=> D-mannose 1-phosphate [Qian 2007]
Source tissue in Nicotiana benthamiana: enzyme is constitutively expressed in both vegetative and reproductive organs [Qian 2007]
Variants in Nicotiana benthamiana: reducing enzyme expression level through virus-induced gene silencing causes substantial decrease in ascorbic acid content in leaves. Raising the expression level leads to 20-50% increase in ascorbic acid content [Qian 2007]

Protein in Streptomyces nodosus: manB (B6Z254) [Nic Lochlainn 2009]
Natural substrates and products in Streptomyces nodosus: alpha-D-mannose 1-phosphate -> D-mannose 6-phosphate [Nic Lochlainn 2009]
Variants in Streptomyces nodosus: DELTAmanAB (phosphomannose isomerase, phosphomannosemutase double mutant) [Nic Lochlainn 2009]
Application in Streptomyces nodosus: biotechnology (the double mutant lacking the PMI and PMM genes produces 8-deoxyamphoteronolides in good yields along with trace levels of glycosylated amphotericins, with further genetic engineering these mutants may activate alternative hexoses as GDP-sugars for transfer to aglycones in vivo) [Nic Lochlainn 2009]
Names used in Streptomyces nodosus: phosphomannomutase [Nic Lochlainn 2009]; PMM [Nic Lochlainn 2009]

Protein in Salmonella enterica: studied in [Elling 1996]
Substrates and products in Salmonella enterica: D-Mannose 1-phosphate -> D-Mannose 6-phosphate [Elling 1996]
Specific activity in Salmonella enterica: 0.26 µmol/min/mg [Elling 1996]
Cloning in Salmonella enterica: overexpression in Escherichia coli BL21 [Elling 1996]
Purification in Salmonella enterica: partial [Elling 1996]

Protein in Embryophyta: studied in [Oesterhelt 1997]
Reaction and mechanism in Embryophyta: alpha-D-mannose 1-phosphate = D-mannose 6-phosphate (the cosubstrate glucose-1,6-diphosphate is converted to the corresponding sugar monophosphate while the substrate is converted to the sugar biphosphate in each reaction cycle) [Oesterhelt 1997]
Substrates and products in Embryophyta: D-Mannose 1-phosphate -> D-Mannose 6-phosphate (the cosubstrate glucose-1,6-diphosphate or mannose 1,6-diphosphate is converted to the corresponding sugar monophosphate while the substrate is converted to the sugar biphosphate in each reaction cycle) [Oesterhelt 1997]
Activators (+) in Embryophyta: alpha-D-glucose 1,6-diphosphate (the cosubstrate glucose 1,6-diphosphate is converted to the corresponding sugar monophosphate while the substrate is converted to the sugar biphosphate in each reaction cycle) [Oesterhelt 1997]; alpha-D-Mannose 1,6-diphosphate (the cosubstrate glucose 1,6-diphosphate is converted to the corresponding sugar monophosphate while the substrate is converted to the sugar biphosphate in each reaction cycle) [Oesterhelt 1997]

Protein in Mammalia: studied in [Oesterhelt 1997]
Reaction and mechanism in Mammalia: alpha-D-mannose 1-phosphate = D-mannose 6-phosphate (enzyme is activated by transfer of a phosphate group from mannose-1,6-diphosphate) [Oesterhelt 1997]
Substrates and products in Mammalia: D-Mannose 1-phosphate -> D-Mannose 6-phosphate (enzyme is activated by transfer of a phosphate group from glucose 1,6-diphosphate or mannose 1,6-diphosphate) [Oesterhelt 1997]
Activators (+) in Mammalia: alpha-D-glucose 1,6-diphosphate (enzyme is activated by transfer of a phosphate group from glucose 1,6-diphosphate) [Oesterhelt 1997]; alpha-D-Mannose 1,6-diphosphate (enzyme is activated by transfer of a phosphate group from mannose 1,6-diphosphate) [Oesterhelt 1997]

Protein in Aegilops tauschii: PMM-D1 (C8CK15), PMM-D1 (C8CK16) (PMM-D1 (C8CK15): isoform PMM-D1; cultivars AS67 and AS91; PMM-D1 (C8CK16): isoform PMM-D2; cultivars AS67 and AS91) [Yu 2010]
Substrates and products in Aegilops tauschii: alpha-D-mannose 1-phosphate -> alpha-D-mannose 6-phosphate [Yu 2010]
Names used in Aegilops tauschii: PMM [Yu 2010]; PMM-D1 (isoform) [Yu 2010]; PMM-D2 (isoform) [Yu 2010]

Protein in Oryza sativa: studied in [Yu 2010]
Substrates and products in Oryza sativa: alpha-D-mannose 1-phosphate -> alpha-D-mannose 6-phosphate [Yu 2010]
Temperature optimum in Oryza sativa: 30 °C [Yu 2010]
Temperature range in Oryza sativa: 24-37 °C [Yu 2010]
Names used in Oryza sativa: PMM [Yu 2010]

Protein in Triticum urartu: cultivars DV877 and IE29-1 [Yu 2010]
Substrates and products in Triticum urartu: alpha-D-mannose 1-phosphate -> alpha-D-mannose 6-phosphate [Yu 2010]
Names used in Triticum urartu: PMM [Yu 2010]; PMM-A1 (isoform) [Yu 2010]; PMM-A2 (isoform) [Yu 2010]

Variants in mutant of isoform PMM2, involved in congential disorder of glycosylation type 1a: Homo sapiens (D65Y) [Silvaggi 2006]; Homo sapiens (F119L) [Silvaggi 2006]; Homo sapiens (R162W) [Silvaggi 2006]; Homo sapiens (V129M) [Silvaggi 2006]

Protein in Galdieria sulphuraria: studied in [Oesterhelt 1997]
Reaction and mechanism in Galdieria sulphuraria: alpha-D-mannose 1-phosphate = D-mannose 6-phosphate (the cosubstrate glucose-1,6-diphosphate is converted to the corresponding sugar monophosphate while the substrate is converted to the sugar biphosphate in each reaction cycle) [Oesterhelt 1997]
Substrates and products in Galdieria sulphuraria: D-Mannose 1-phosphate -> D-Mannose 6-phosphate (the cosubstrate glucose-1,6-diphosphate or mannose 1,6-diphosphate is converted to the corresponding sugar monophosphate while the substrate is converted to the sugar biphosphate in each reaction cycle) [Oesterhelt 1997]

Protein in Pyrococcus horikoshii OT-3: studied in [Akutsu 2005]
Substrates and products in Pyrococcus horikoshii OT-3: D-glucose-1-phosphate <=> D-glucose-6-phosphate [Akutsu 2005]; D-mannose-1-phosphate <=> D-mannose-6-phosphate [Akutsu 2005]

Protein in Sphingobium chungbukense DJ77: studied in [Yoon 2008]
Substrates and products in Sphingobium chungbukense DJ77: alpha-D-glucose 1-phosphate -> alpha-D-glucose 6-phosphate [Yoon 2008]; alpha-D-mannose 1-phosphate -> alpha-D-mannose 6-phosphate (preferred substrate) [Yoon 2008]

Protein in Sphingomonas sanxanigenens NX02: pgmG (M1T754) (gene pgmG) [Huang 2013]
Natural substrates and products in Sphingomonas sanxanigenens NX02: alpha-D-mannose 1-phosphate -> D-mannose 6-phosphate [Huang 2013]; bifunctional enzyme with phosphoglucomutase and phosphomannomutase, EC 5.4.2.8, activities, the catalytic efficiency is about 15fold higher for glucose 1-phosphate than for mannose 1-phosphate [Huang 2013]

Protein in Trypanosoma brucei 427: F4NCC2 (gene PMM) [Bandini 2012]
Natural substrates and products in Trypanosoma brucei 427: alpha-D-mannose 1-phosphate -> D-mannose 6-phosphate [Bandini 2012]; the enzyme exhibits the function of phosphoglucomutase, EC 5.4.2.2, whose gene is lost in Trypanosoma brucei, together with phosphomannomutase, EC 5.4.2.8, producing D-glucose 1-phosphate from D-glucose 6-phosphate, kinetics, overview [Bandini 2012]

Protein in Vibrio anguillarum O1: studied in [Oh 2016]
Substrates and products in Vibrio anguillarum O1: alpha-D-glucose 1-phosphate -> D-glucose 6-phosphate [Oh 2016]; alpha-D-mannose 1-phosphate -> D-mannose 6-phosphate (best substrate) [Oh 2016]

Variants in unnamed organism: Homo sapiens [Silvaggi 2006]
Organism in unnamed organism: OT3 [Akutsu 2005]

Protein in Saccharolobus solfataricus P2: pmM (Q980S1) [Ray 2005]
Natural substrates and products in Saccharolobus solfataricus P2: alpha-D-mannose 1-phosphate <=> D-mannose 6-phosphate (it is unclear whether either glucose or mannose phosphate represents the cellular substrate for SsoPHM. The Km values for rSsoPHM toward glucose 6-phosphate and mannose 6-phosphate are in the low millimolar range, significantly higher than that expected for a physiological substrate. Since the protein encoded by sso0207 is the only identifiable phosphohexomutase in the Sulfolbus solfataricus P2 genome, SsoPHM provides the only recognizable avenue for interconverting glucose 6-phosphate and glucose 1-phosphate during glycogen synthesis and breakdown) [Ray 2005]

Variants in mutant of isoform PMM2, 2% of wild-type activiy, involved in congential disorder of glycosylation type 1a: D188G [Silvaggi 2006]

Variants in mutant of isoform PMM2, 0.4% of wild-type activiy, involved in congential disorder of glycosylation type 1a: Homo sapiens (R141H) [Silvaggi 2006]

Variants in mutant of isoform PMM2, loss of stability at 40°C, involved in congential disorder of glycosylation type 1a: Homo sapiens (V231M) [Silvaggi 2006]

References:
[Glaser 1966] Glaser, L. Phosphomannomutase from yeast (1966), Methods Enzymol., 8, 183-185.
[Kepes 1988] Kepes, F.; Schekman, R. The yeast SEC53 gene encodes phosphomannomutase (1988), J. Biol. Chem., 263, 9155-9161.
[Elling 1996] Elling, L.; Ritter, J.E.; Verseck, S. Expression, purification and characterization of recombinant phosphomannomutase and GDP-alpha-D-mannose pyrophosphorylase from Salmonella enterica, group B, for the synthesis of GDP-alpha-D-mannose from D-mannose (1996), Glycobiology, 6, 591-597.
[Pirard 1997] Pirard, M.; Collet, J.F.; Matthijs, G.; van Schaftingen, E. Comparison of PMM1 with the phosphomannomutases expressed in rat liver and in human cells (1997), FEBS Lett., 411, 251-254.
[Oesterhelt 1997] Oesterhelt, C.; Schnarrenberger, C.; Gross, W. The reaction mechanism of phosphomannomutase in plants (1997), FEBS Lett., 401, 35-37.
[Pirard 1999] Pirard, M.; Achouri, Y.; Collet, J.F.; Schollen, E.; Matthijs, G.; Van Schaftingen, E. Kinetic properties and tissular distribution of mammalian phosphomannomutase isozymes (1999), Biochem. J., 339, 201-207.
[Popova 1998] Popova, T.N.; Matasova, L.V.; Lapot'ko, A.A. Purification, separation and characterization of phosphoglucomutase and phosphomannomutase from maize leaves (1998), Biochem. Mol. Biol. Int., 46, 461-470.
[Akutsu 2005] Akutsu, J.; Zhang, Z.; Tsujimura, M.; Sasaki, M.; Yohda, M.; Kawarabayasi, Y. Characterization of a thermostable enzyme with phosphomannomutase/phosphoglucomutase activities from the hyperthermophilic archaeon Pyrococcus horikoshii OT3 (2005), J. Biochem., 138, 159-166.
[Ray 2005] Ray, W.K.; Keith, S.M.; DeSantis, A.M.; Hunt, J.P.; Larson, T.J.; Helm, R.F.; Kennelly, P.J. A phosphohexomutase from the archaeon Sulfolobus solfataricus is covalently modified by phosphorylation on serine (2005), J. Bacteriol., 187, 4270-4275.
[Silvaggi 2006] Silvaggi, N.R.; Zhang, C.; Lu, Z.; Dai, J.; Dunaway-Mariano, D.; Allen, K.N. The X-ray crystal structures of human alpha-phosphomannomutase 1 reveal the structural basis of congenital disorder of glycosylation type 1a (2006), J. Biol. Chem., 281, 14918-14926.
[Kedzierski 2006] Kedzierski, L.; Malby, R.L.; Smith, B.J.; Perugini, M.A.; Hodder, A.N.; Ilg, T.; Colman, P.M.; Handman, E. Structure of Leishmania mexicana phosphomannomutase highlights similarities with human isoforms (2006), J. Mol. Biol., 363, 215-227.
[Qian 2007] Qian, W.; Yu, C.; Qin, H.; Liu, X.; Zhang, A.; Johansen, I.E.; Wang, D. Molecular and functional analysis of phosphomannomutase (PMM) from higher plants and genetic evidence for the involvement of PMM in ascorbic acid biosynthesis in Arabidopsis and Nicotiana benthamiana (2007), Plant J., 49, 399-413.
[Yoon 2008] Yoon, S.; Park, S.; Kim, Y.; Shin, M.; Chong, C.; Choi, J. Cloning and characterization of phosphoglucomutase and phosphomannomutase derived from Sphingomonas chungbukensis DJ77 (2008), J. Biochem., 144, 507-512.
[Nic Lochlainn 2009] Nic Lochlainn, L.; Caffrey, P. Phosphomannose isomerase and phosphomannomutase gene disruptions in Streptomyces nodosus: impact on amphotericin biosynthesis and implications for glycosylation engineering (2009), Metab. Eng., 11, 40-47.
[Badejo 2009] Badejo, A.A.; Eltelib, H.A.; Fukunaga, K.; Fujikawa, Y.; Esaka, M. Increase in ascorbate content of transgenic tobacco plants overexpressing acerola (Malpighia glabra) phosphomannomutase gene (2009), Plant Cell Physiol., 50, 423-428.
[Yang 2010a] Yang, Y.H.; Song, E.; Park, S.H.; Kim, J.N.; Lee, K.; Kim, E.; Kim, Y.G.; Kim, B.G. Loss of phosphomannomutase activity enhances actinorhodin production in Streptomyces coelicolor (2010), Appl. Microbiol. Biotechnol., 86, 1485-1492.
[Yang 2010b] Yang, Y.; Kang, Y.; Kim, D.; Lee, T.; Park, S.; Lee, K.; Yoo, D.; Liou, K.; Lee, H.; Sohng, J.; Kim, B. One-pot enzymatic synthesis of deoxy-thymidine-diphosphate (TDP)-2-deoxy-alpha-D-glucose using phosphomannomutase (2010), J. Mol. Catal. B, 62, 282-287.
[Yu 2010] Yu, C.; Li, Y.; Li, B.; Liu, X.; Hao, L.; Chen, J.; Qian, W.; Li, S.; Wang, G.; Bai, S.; Ye, H.; Qin, H.; Shen, Q.; Chen, L.; Zhang, A.; Wang, D. Molecular analysis of phosphomannomutase (PMM) genes reveals a unique PMM duplication event in diverse Triticeae species and the main PMM isozymes in bread wheat tissues (2010), BMC Plant Biol., 10, 214.
[Mitra 2010] Mitra, S.; Cui, J.; Robbins, P.W.; Samuelson, J. A deeply divergent phosphoglucomutase (PGM) of Giardia lamblia has both PGM and phosphomannomutase activities (2010), Glycobiology, 20, 1233-1240.
[Huang 2013] Huang, H.; Li, X.; Wu, M.; Wang, S.; Li, G.; Ma, T. Cloning, expression and characterization of a phosphoglucomutase/phosphomannomutase from sphingan-producing Sphingomonas sanxanigenens (2013), Biotechnol. Lett., 35, 1265-1270.
[Bandini 2012] Bandini, G.; Marino, K.; Guether, M.L.; Wernimont, A.K.; Kuettel, S.; Qiu, W.; Afzal, S.; Kelner, A.; Hui, R.; Ferguson, M.A. Phosphoglucomutase is absent in Trypanosoma brucei and redundantly substituted by phosphomannomutase and phospho-N-acetylglucosamine mutase (2012), Mol. Microbiol., 85, 513-534.
[Oh 2016] Oh, R.; Moon, S.; Cho, H.; Jang, W.; Kim, J.; Lee, J.; Kong, I. Cloning and characterization of phosphomannomutase/phosphoglucomutase (pmm/pgm) gene of Vibrio anguillarum related to synthesis of LPS (2016), Microbiol. Biotechnol. Lett., 44, 355-362 .
[He 2017] He, C.; Zeng, S.; Teixeira da Silva, J.A.; Yu, Z.; Tan, J.; Duan, J. Molecular cloning and functional analysis of the phosphomannomutase (PMM) gene from Dendrobium officinale and evidence for the involvement of an abiotic stress response during germination (2017), Protoplasma, 254, 1693-1704 .